Organism: Picea mariana (Black spruce) (Abies mariana)

Member: Light-independent protochlorophyllide reductase subunit B, gene chlB, UniProt P37853, EC 1.3.7.7
  chlorophyllide a + oxidized 2[4Fe-4S]-[ferredoxin] + 2 ADP + 2 phosphate = protochlorophyllide a + reduced 2[4Fe-4S]-[ferredoxin] + 2 ATP + 2 H2O [RHEA:28202]
  Cofactors: [4Fe-4S] cluster
  Location: Plastid, chloroplast
  Function: Component of the dark-operative protochlorophyllide reductase (DPOR) that uses Mg-ATP and reduced ferredoxin to reduce ring D of protochlorophyllide (Pchlide) to form chlorophyllide a (Chlide). This reaction is light-independent. The NB-protein (ChlN-ChlB) is the catalytic component of the complex (By similarity).

Pathway: chlorophyll biosynthesis (light-independent) (porphyrin-containing compound metabolism) in Picea mariana (Black spruce) (Abies mariana).
